One subsystem of iECB_1328, a genome-scale metabolic model of Escherichia coli B str. REL606: 19 reactions and 19 genes.

1. Aspartate kinase, EC 2.7.2.4
   L-Aspartate + ATP ⇌ 4-Phospho-L-aspartate + ADP  (cytosol)
   Genes: thrA [ECB_00002] or metL [ECB_03826] or lysC [ECB_03896]

2. Aspartate-semialdehyde dehydrogenase, EC 1.2.1.11
   L-Aspartate 4-semialdehyde + NADP+ + Phosphate ⇌ 4-Phospho-L-aspartate + H+ + NADPH  (cytosol)
   Genes: asd [ECB_03285]

3. L-allo-threonine dehydrogenase, EC 1.1.1.381
   L-Allo-threonine + NADP+ ⇌ L-2-Amino-3-oxobutanoate + H+ + NADPH  (cytosol)
   Genes: ydfG [ECB_01498]

4. L-2-amino-3-oxobutanoate decarboxylation (spontaneous), EC 1.1.1.381
   L-2-Amino-3-oxobutanoate + H+ → Aminoacetone + CO2  (cytosol)
   Genes: none (spontaneous)

5. Aminopropanol dehydrogenase reversible, EC 2.3.1.37, 1.1.1.75
   Aminoacetone + H+ + NADH ⇌ 1-Aminopropan-2-ol + NAD+  (cytosol)
   Genes: gldA [ECB_03831]

6. Homoserine dehydrogenase (NADPH), EC 1.1.1.3
   L-Homoserine + NADP+ ⇌ L-Aspartate 4-semialdehyde + H+ + NADPH  (cytosol)
   Genes: metL [ECB_03826] or thrA [ECB_00002]

7. Dihydrodipicolinate synthase
   L-Aspartate 4-semialdehyde + Pyruvate → 2,3-Dihydrodipicolinate + 2 H2O + H+  (cytosol)
   Genes: dapA [ECB_02370]

8. Dihydrodipicolinate reductase (NADPH), EC 1.3.1.26
   2,3-Dihydrodipicolinate + H+ + NADPH → NADP+ + 2,3,4,5-Tetrahydrodipicolinate  (cytosol)
   Genes: dapB [ECB_00035]

9. Tetrahydrodipicolinate succinylase, EC 2.3.1.117
   H2O + Succinyl-CoA + 2,3,4,5-Tetrahydrodipicolinate → CoA + N-Succinyl-2-L-amino-6-oxoheptanedioate  (cytosol)
   Genes: dapD [ECB_00164]

10. Succinyldiaminopimelate transaminase, EC 2.6.1.17
   2-Oxoglutarate + N-Succinyl-LL-2,6-diaminoheptanedioate ⇌ L-Glutamate + N-Succinyl-2-L-amino-6-oxoheptanedioate  (cytosol)
   Genes: argD [ECB_03210]

11. Homoserine kinase, EC 2.7.1.39
   ATP + L-Homoserine → ADP + H+ + O-Phospho-L-homoserine  (cytosol)
   Genes: thrB [ECB_00003]

12. Threonine synthase, EC 4.2.3.1
   H2O + O-Phospho-L-homoserine → Phosphate + L-Threonine  (cytosol)
   Genes: thrC [ECB_00004]

13. Threonine aldolase, EC 4.1.2.5, 4.1.2.48
   L-Threonine → Acetaldehyde + Glycine  (cytosol)
   Genes: glyA [ECB_02443] or ltaE [ECB_00875]

14. Phospho-L-threonine phosphatase (periplasmic), EC 3.1.3
   H2O + L-Threonine O-3-phosphate → Phosphate + L-Threonine  (periplasm)
   Genes: aphA [ECB_03927]

15. Succinyl-diaminopimelate desuccinylase, EC 3.5.1.18
   H2O + N-Succinyl-LL-2,6-diaminoheptanedioate → LL-2,6-Diaminoheptanedioate + Succinate  (cytosol)
   Genes: dapE [ECB_02363]

16. Diaminopimelate epimerase, EC 5.1.1.7
   LL-2,6-Diaminoheptanedioate ⇌ Meso-2,6-Diaminoheptanedioate  (cytosol)
   Genes: dapF [ECB_03685]

17. Diaminopimelate decarboxylase, EC 4.1.1.20
   Meso-2,6-Diaminoheptanedioate + H+ → CO2 + L-Lysine  (cytosol)
   Genes: lysA [ECB_02686]

18. Lysine decarboxylase, EC 4.1.1.18
   H+ + L-Lysine → 1,5-Diaminopentane + CO2  (cytosol)
   Genes: ldcC [ECB_00184]

19. L-allo-Threonine Aldolase
   L-Allo-threonine → Acetaldehyde + Glycine  (cytosol)
   Genes: glyA [ECB_02443] or ltaE [ECB_00875]

Genes: gldA, thrA, metL, lysC, asd, ydfG, lysA, dapF, dapB, dapA, thrB, aphA, dapE, argD, dapD, ldcC, glyA, ltaE, thrC

Subsystem: Threonine and Lysine Metabolism